spirilloxanthin and 2,2'-diketo-spirilloxanthin biosynthesis

Source: MetaCyc pathway diagram

Identifier: PWY-6581

Processes:
1. A + all-trans neurosporene => A(H2) + all-trans-lycopene
   catalysed by: NCU00552; CarC; CrtI
2. H2O + all-trans-lycopene => rhodopin
   catalysed by: CruF
3. rhodopin + A => A(H2) + 3,4-didehydrorhodopin
   catalysed by: CrtD
4. 3,4-didehydrorhodopin + SAM => SAH + H+ + anhydrorhodovibrin
   catalysed by: CrtF
5. anhydrorhodovibrin + H2O => rhodovibrin
6. A + rhodovibrin => A(H2) + hydroxyspirilloxanthin
   catalysed by: CrtD
7. SAM + hydroxyspirilloxanthin => spirilloxanthin + SAH + H+
   catalysed by: CrtF
8. 2 O2 + 4 a reduced ferredoxin [iron-sulfur] cluster + spirilloxanthin + 4 H+ => 3 H2O + 4 an oxidized ferredoxin [iron-sulfur] cluster + 2-oxospirilloxanthin
   catalysed by: CrtA
9. 4 H+ + 2 O2 + 2-oxospirilloxanthin + 4 a reduced ferredoxin [iron-sulfur] cluster => 2,2'-dioxospirilloxanthin + 4 an oxidized ferredoxin [iron-sulfur] cluster + 3 H2O
   catalysed by: CrtA
